Pathway figure: Cytokinesis Mechanics and Mechanosensing
Paper: Cytokinesis Mechanics and Mechanosensing. Hoku West-Foyle, et al. Cytoskeleton (Hoboken). ;69(10):700-709. PMC3477504, F3
Text mining of the figure suggests these Homo sapiens genes: KIF12, INCENP, IQGAP2, IQGAP1

Caption: The myosin II-cortexillin I-IQGAP-kif12-INCENP control system regulates the equatorial cortex. In contrast, the microtubule-racE-14-3-3-myosin II pathway and global crosslinking proteins control the polar mechanics. Note: the dashed arrows and asterisk (*) denote that the interaction between 14-3-3 and microtubules has been characterized in interphase cells, but due to the sparse nature of astral microtubules in Dictyostelium cells, this interaction has not been fully characterized in mitotic cells. Data are compiled from ; ; ; ; [].
